One subsystem of Published model iRS1597, a genome-scale metabolic model of Arabidopsis thaliana: 9 reactions and 14 genes.
The model file names no subsystems; reactions are grouped by the subsystem or pathway that their identifiers have in BiGG, VMH, KEGG or MetaCyc, so a group may be only a fragment of its pathway.

- 2 H2O + Nitrile → NH3 + Carboxylate in the cytoplasm. Nitrile aminohydrolase, no gene assigned.
- Nitrite + Reduced ferredoxin → H2O + NH3 + Oxidized ferredoxin in the plastid. Ammonia:ferredoxin oxidoreductase, encoded by NIR1.
- ADP + H+ + Carbamoyl phosphate → ATP + Carbamate in the cytoplasm. ATP:carbamate phosphotransferase, no gene assigned.
- CO2 + Carbamate ⇌ H+ + HCO3- + Cyanate in the cytoplasm. Cyanate C-N-lyase, encoded by CYN.
- H2O + CO2 → H+ + HCO3- in the cytoplasm. carbonate hydro-lyase (carbon-dioxide-forming);, encoded by (ACA5 or ACA7) or (BCA3 or BCA6 or BCA4 or ACA1) or (ACA4 or ACA6 or ACA3) or CA2.
- H2O + CO2 → H+ + HCO3- in the mitochondrion. carbonate hydro-lyase (carbon-dioxide-forming);, encoded by (ACA5 or ACA7) or (BCA3 or BCA6 or BCA4 or ACA1) or (ACA4 or ACA6 or ACA3) or CA2.
- H2O + CO2 → H+ + HCO3- in the plastid. carbonate hydro-lyase (carbon-dioxide-forming);, encoded by (ACA5 or ACA7) or (BCA3 or BCA6 or BCA4 or ACA1) or (ACA2 or CA1) or (ACA4 or ACA6 or ACA3) or CA2.
- NADH + H+ + Nitrate → H2O + NAD+ + Nitrite in the cytoplasm. nitrite:NAD+ oxidoreductase;, no gene assigned.
- Nitrite + Reduced ferredoxin → H2O + NH3 + Oxidized ferredoxin in the cytoplasm. Ammonia:ferredoxin oxidoreductase, encoded by NIR1.

Genes: NIR1, CYN, ACA5, ACA7, BCA3, BCA6, BCA4, ACA1, ACA4, ACA6, ACA3, CA2, ACA2, CA1

Subsystem: Nitrogen metabolism